Gene abundance supporting ethanol production pathways
Gut microbial ethanol metabolism contributes to Auto-brewery Syndrome in an observational cohort. Cynthia L. Hsu, et al. Nat Microbiol. 2026 Feb;11(2). PMC13244660, F4

Relative abundance of Gene Ontology (GO)-annotated genes involved in ethanolamine utilization, heterolactic fermentation, and mixed acid fermentation pathways in patients with Auto-brewery Syndrome (ABS; Remission, n = 22; Flare, n = 26), household partners (HHP, n = 21), and healthy controls (HC, n = 22). For all boxplots, the midline represents the median, the boxes represent the interquartile range (IQR) and the whiskers represent the range. Comparative statistical analyses were done with two-sided Wilcoxon rank sum tests between two groups and Kruskal-Wallis tests between all groups
